EC 1.15.1.1: superoxide dismutase (BRENDA) (part 35 of 36)
Reaction: 2 superoxide + 2 H+ = O2 + H2O2

Names used (continued):
- mMnSOD; Bythograea thermydron, Cyanagraea praedator, Segonzacia mesatlantica [Marchand 2009]
- Mn-containing superoxide dismutase; Thermus thermophilus [Liu 2011]
- Mn-SOD; Sulfolobus acidocaldarius, Humicola lutea, Providencia alcalifaciens, Aspergillus niger, Danio rerio, Paralichthys olivaceus, Thermus thermophilus, Stemona tuberosa, Zea mays, Pleurotus ostreatus, Rattus norvegicus, Nicotiana plumbaginifolia, Raphanus sativus var. raphanistroides, Haliotis discus discus, Geobacillus sp. EPT3, Sparus aurata [Klenk 1993, Krumova 2008, Chen 2007, Dolashki 2008, Lin 2009a, Wang 2011, Liu 2011, Niyomploy 2013, Wang 2016a, Zeinali 2015, Li 2016c]
- Mn-type SOD; Sulfolobus acidocaldarius [Klenk 1993]
- Mn/Fe superoxide dismutase; Chloroflexus aurantiacus [Lancaster 2004]
- MnSOD; Homo sapiens, Deinococcus radiodurans, Bacillus cereus, Allium sativum, Laternula elliptica, Thermoascus aurantiacus, Thermochaetoides thermophila, Fritillaria meleagris, Saccharomyces cerevisiae, Bambusa oldhamii, Exiguobacterium sp., Phytophthora cinnamomi, Escherichia coli [Zheng 2007, Abreu 2008, Wang 2007, Sfaxi 2009, Park 2009, Ghosh 2009, Song 2009, Guo 2008, Jevremovic 2010, Barnese 2010, Isarankura-Na-Ayudhya 2010, McAtee 2010, Wu 2011, Haikarainen 2014, Nonaka 2014, Guzman-Deara 2013, Smolik 2014, Azadmanesh 2017]
- MnSOD-2; Caenorhabditis elegans [Trinh 2008]
- MnSOD-3; Caenorhabditis elegans [Trinh 2008]
- MnSOD1; Bacillus cereus, Miscanthus x giganteus [Wang 2007, Zeng 2015]
- MnSOD47; Bacillus sp. (in: Bacteria) [Areekit 2011]
- mtMnSOD; Penaeus japonicus, Cherax quadricarinatus [Lin 2009b, Gu 2014]
- mtSOD; Cryptosporidium parvum [Kang 2008]
- nectarin I; Nicotiana sp. [Carter 2000]
- neelaredoxin; Archaeoglobus fulgidus [Abreu 2001]
- Nlr; Archaeoglobus fulgidus [Abreu 2001]
- Of-cCu/ZnSOD; Oplegnathus fasciatus [Umasuthan 2014]
- PASOD; Pyrobaculum aerophilum [Whittaker 2000]
- perMn-SOD; Citrullus lanatus [Rodriguez-Serrano 2007]
- pfSOD; Pinctada fucata [Zeinali 2015]
- PschSOD; Pisum sativum [Tuteja 2015]
- PsSOD; Pseudoalteromonas sp. ANT506 [Wang 2016b]
- PthipI-SODC; Populus trichocarpa [Wang 2016a]
- PthipI-SODC1; Populus trichocarpa [Wang 2016a]
- PthipI-SODC2; Populus trichocarpa [Wang 2016a]
- RmFeSOD; Rhodotorula mucilaginosa [Kan 2017]
- RsrSOD; Raphanus sativus var. raphanistroides [Wang 2016a]
- SaCSD1; Sonneratia alba [Yang 2015]
- SaFe-SOD; Sonneratia alba [Zeinali 2015]
- sdB; Pseudomonas putida, Rhodobacter capsulatus [Wang 2016a]
- SOD; Saccharolobus solfataricus, Pseudomonas putida, Pseudomonas aeruginosa, Sulfolobus acidocaldarius, Bos taurus, Bombyx mori, Hyphantria cunea, Kluyveromyces marxianus, Helicobacter pylori, Thermoascus aurantiacus, Homo sapiens, Rattus norvegicus, Oryctolagus cuniculus, Rhodothermus sp., Canis lupus familiaris, Talaromyces marneffei, Crypthecodinium cohnii, Allium sativum, Deschampsia antarctica, Argopecten irradians, Pseudoalteromonas haloplanktis, Fritillaria meleagris, Panax ginseng, Sus scrofa, Thermochaetoides thermophila, Gallus gallus, Aeropyrum pernix, Streptococcus mutans, Archaeoglobus fulgidus, Acidilobus saccharovorans, Pinctada fucata, Triticum aestivum, Pyrobaculum calidifontis, Mycobacterium sp., Thermus filiformis, Geobacillus sp., Amaranthus hypochondriacus, Zea mays, Nicotiana tabacum, Glycine max, Arabidopsis thaliana, Pleurotus ostreatus, Nicotiana benthamiana, Rhodobacter capsulatus, Nostoc sp. PCC 7120 = FACHB-418, Nicotiana plumbaginifolia, Raphanus sativus var. raphanistroides, Gypsophila oblanceolata, Sardinella aurita, Coxiella burnetii, Portunus trituberculatus, Aspergillus glaucus, Avicennia marina, Photobacterium leiognathi, Porphyridium purpureum, Mytilus edulis, Crassostrea gigas, Gadus morhua, Penaeus vannamei, Debaryomyces hansenii, Lingulodinium polyedra, Tetraselmis subcordiformis, Conticribra weissflogii, Apostichopus japonicus, Sonneratia alba, Tetraselmis gracilis, Alvinella pompejana, Haliotis discus discus, Geobacillus sp. EPT3, Sparus aurata, Nodularia sp. (in: Bacteria), Minutocellus polymorphus, Cylindrotheca closterium, Ulva linza, Schwanniomyces vanrijiae var. vanrijiae, Lampanyctus crocodilus, Xiphias gladius, Prionace glauca, Cliona celata, Piper betle, Pseudoalteromonas sp. ANT506, Rhodotorula mucilaginosa, Stemona tuberosa, Caragana jubata, Cherax quadricarinatus, Jatropha curcas [Cannio 2000, Kim 2000, Iiyama 2007, Gogliettino 2004, Schaefer 1996, De Vendittis 2001, Yamano 1999a, Knapp 1999, Ursby 1999, Deitrich 2007, Yamamoto 2007, Raimondi 2008, Esposito 2008, Shijin 2007, Broeyer 2008, Rezg 2008, Hodyc 2007, Prabhu 2007, Smyth 2007, Braesen 2007, Wang 2008, Kawakami 2007, Suzuki 2008, Thirach 2007, Dufernez 2008]
- SOD; further papers [Zhan 2009, Sfaxi 2009, Sanchez-Venegas 2009, Bao 2009, Song 2009, Rumfeldt 2009, Merlino 2008, Jevremovic 2010, Li 2010a, Wu 2010, Zhang 2011, Wawrzykowski 2011, Nakamura 2011, De Vendittis 2010, Abreu 2001, Slutskaya 2012, Anju 2013, Asthir 2011, Amo 2003, Nam 2011, Mandelli 2013, Orzolek 2013, Zhu 2013, Rojas-Contreras 2015, Montero-Moran 2015]
- SOD; further papers [Wang 2016a, Ben Khaled 2014, Li 2017, Brennan 2015, Li 2016b, Abrashev 2016, Rasheed 2014, Zeinali 2017, Zeinali 2015, Liu 2015, Wang 2016b, Kan 2017, Ramasarma 2015, Niyomploy 2014, Kumar 2016, Gu 2014, Soares 2016]
- SOD 1; Homo sapiens [Tuller 2009]
- SOD I; Trypanosoma cruzi [Mateo 2008]
- SOD1; Kluyveromyces marxianus, Rattus norvegicus, Homo sapiens, Mus musculus, Beauveria bassiana, Avicennia marina, Haliotis discus discus [Raimondi 2008, Secondo 2008, Park 2008, Donate 2008, Verreth 2007, Trubiani 2007, Gazdag 2010, Xie 2010, Inarrea 2011, Lukas 2014, Rasheed 2014, Zeinali 2015, Zhang 2015]
- SOD2; Mus musculus, Haliotis discus discus, Homo sapiens [Yao 2009, Zeinali 2015, Azadmanesh 2017]
- SOD3; Leptopilina boulardi, Leptopilina heterotoma, Homo sapiens [Colinet 2011, Shrestha 2016]

References:
[Cannio 2000] Cannio, R.; D'Angelo, A.; Rossi, M.; Bartolucci, S. A superoxide dismutase from the archaeon Sulfolobus solfataricus is an extracellular enzyme and prevents the deactivation by superoxide of cell-bound proteins (2000), Eur. J. Biochem., 267, 235-243.
[Carter 2000] Carter, C.; Thornburg, R.W. Tobacco nectarin I. Purification and characterization as a germin-like, manganese superoxide dismutase implicated in the defense of floral reproductive tissues (2000), J. Biol. Chem., 275, 36726-36733.
[Lancaster 2004] Lancaster, V.L.; LoBrutto, R.; Selvaraj, F.M.; Blankenship, R.E. A cambialistic superoxide dismutase in the thermophilic photosynthetic bacterium Chloroflexus aurantiacus (2004), J. Bacteriol., 186, 3408-3414.
[Kim 2000] Kim, Y.C.; Miller, C.D.; Anderson, A.J. Superoxide dismutase activity in Pseudomonas putida affects utilization of sugars and growth on root surfaces (2000), Appl. Environ. Microbiol., 66, 1460-1467.
[Iiyama 2007] Iiyama, K.; Chieda, Y.; Lee, J.M.; Kusakabe, T.; Yasunaga-Aoki, C.; Shimizu, S. Effect of superoxide dismutase gene inactivation on virulence of Pseudomonas aeruginosa PAO1 toward the silkworm, Bombyx mori (2007), Appl. Environ. Microbiol., 73, 1569-1575.
[Gogliettino 2004] Gogliettino, M.A.; Tanfani, F.; Scire, A.; Ursby, T.; Adinolfi, B.S.; Cacciamani, T.; De Vendittis, E. The role of Tyr41 and His155 in the functional properties of superoxide dismutase from the archaeon Sulfolobus solfataricus (2004), Biochemistry, 43, 2199-2208.
[Klenk 1993] Klenk, H.P.; Schleper, C.; Schwass, V.; Brudler, R. Nucleotide sequence, transcription and phylogeny of the gene encoding the superoxide dismutase of Sulfolobus acidocaldarius (1993), Biochim. Biophys. Acta, 1174, 95-98.
[Schaefer 1996] Schaefer, T.; Boenisch, H.; Kardinahl, S.; Schmidt, C.; Schaefer, G. Three extremely thermostable proteins from Sulfolobuc and a reappraisal of the 'traffic rules' (1996), Biol. Chem., 377, 505-512.
[De Vendittis 2001] De Vendittis, E.; Ursby, T.; Rullo, R.; Gogliettino, M.A.; Masullo, M.; Bocchini, V. Phenylmethanesulfonyl fluoride inactivates an archaeal superoxide dismutase by chemical modification of a specific tyrosine residue. Cloning, sequencing and expression of the gene coding for Sulfolobus solfataricus superoxide dismutase (2001), Eur. J. Biochem., 268, 1794-1801.
[Yamano 1999a] Yamano, S.; Maruyama, T. An azide-insensitive superoxide dismutase from a hyperthermophilic archaeon, Sulfolobus solfataricus (1999), J. Biochem., 125, 186-193.
[Knapp 1999] Knapp, S.; Kardinahl, S.; Hellgren, N.; Tibbelin, G.; Schäfer, G.; Ladenstein, R. Refined crystal structure of a superoxide dismutase from the hyperthermophilic archaeon Sulfolobus acidocaldarius at 2.2 A resolution. (1999), J. Mol. Biol., 285, 689-702.
[Ursby 1999] Ursby, T.; Adinolfi, B.S.; Al-Karadaghi, S.; De Vendittis, E.; Bocchini, V. Iron superoxide dismutase from the archaeon Sulfolobus solfataricus: analysis of structure and thermostability (1999), J. Mol. Biol., 286, 189-205.
[Deitrich 2007] Deitrich, C.L.; Raab, A.; Pioselli, B.; Thomas-Oates, J.E.; Feldmann, J. Chemical preparation of an isotopically enriched superoxide dismutase and its characterization as a standard for species-specific isotope dilution analysis (2007), Anal. Chem., 79, 8381-8390.
[Yamamoto 2007] Yamamoto, K.; Kimura, M.; Aso, Y.; Banno, Y.; Koga, K. Characterization of superoxide dismutase from the fall webworm, Hyphantria cunea: comparison of its properties to superoxide dismutase from the silkworm Bombyx mori (2007), Appl. Entomol. Zool., 42, 465-472.
[Raimondi 2008] Raimondi, S.; Uccelletti, D.; Matteuzzi, D.; Pagnoni, U.M.; Rossi, M.; Palleschi, C. Characterization of the superoxide dismutase SOD1 gene of Kluyveromyces marxianus L3 and improved production of SOD activity (2008), Appl. Microbiol. Biotechnol., 77, 1269-1277.
[Krumova 2008] Krumova, E.; Dolashki, A.; Pashova, S.; Dolashka-Angelova, P.; Stevanovic, S.; Hristova, R.; Stefanova, L.; Voelter, W.; Angelova, M. Unusual location and characterization of Cu/Zn-containing superoxide dismutase from filamentous fungus Humicola lutea (2008), Arch. Microbiol., 189, 121-130.
[Secondo 2008] Secondo, A.; De Mizio, M.; Zirpoli, L.; Santillo, M.; Mondola, P. The Cu-Zn superoxide dismutase (SOD1) inhibits ERK phosphorylation by muscarinic receptor modulation in rat pituitary GH3 cells (2008), Biochem. Biophys. Res. Commun., 376, 143-147.
[Zheng 2007] Zheng, J.; Domsic, J.F.; Cabelli, D.; McKenna, R.; Silverman, D.N. Structural and kinetic study of differences between human and Escherichia coli manganese superoxide dismutases (2007), Biochemistry, 46, 14830-14837.
[Abreu 2008] Abreu, I.A.; Hearn, A.; An, H.; Nick, H.S.; Silverman, D.N.; Cabelli, D.E. The kinetic mechanism of manganese-containing superoxide dismutase from Deinococcus radiodurans: a specialized enzyme for the elimination of high superoxide concentrations (2008), Biochemistry, 47, 2350-2356.
[Park 2008] Park, K.H.; Vincent, I. Presymptomatic biochemical changes in hindlimb muscle of G93A human Cu/Zn superoxide dismutase 1 transgenic mouse model of amyotrophic lateral sclerosis (2008), Biochim. Biophys. Acta, 1782, 462-468.
[Esposito 2008] Esposito, L.; Seydel, A.; Aiello, R.; Sorrentino, G.; Cendron, L.; Zanotti, G.; Zagari, A. The crystal structure of the superoxide dismutase from Helicobacter pylori reveals a structured C-terminal extension (2008), Biochim. Biophys. Acta, 1784, 1601-1606.
[Shijin 2007] Shijin, E.; Guo, F.; Liu, S.; Chen, J.; Wang, Y.; Li, D. Purification, characterization, and molecular cloning of a thermostable superoxide dismutase from Thermoascus aurantiacus (2007), Biosci. Biotechnol. Biochem., 71, 1090-1093.
[Donate 2008] Donate, F.; Juarez, J.C.; Burnett, M.E.; Manuia, M.M.; Guan, X.; Shaw, D.E.; Smith, E.L.; Timucin, C.; Braunstein, M.J.; Batuman, O.A.; Mazar, A.P. Identification of biomarkers for the antiangiogenic and antitumour activity of the superoxide dismutase 1 (SOD1) inhibitor tetrathiomolybdate (ATN-224) (2008), Br. J. Cancer, 98, 776-783.
[Broeyer 2008] Broeyer, F.J.; van Aken, B.E.; Suzuki, J.; Kemme, M.J.; Schoemaker, H.C.; Cohen, A.F.; Mizushima, Y.; Burggraaf, J. The pharmacokinetics and effects of a long-acting preparation of superoxide dismutase (PC-SOD) in man (2008), Br. J. Clin. Pharmacol., 65, 22-29.
[Verreth 2007] Verreth, W.; De Keyzer, D.; Davey, P.C.; Geeraert, B.; Mertens, A.; Herregods, M.C.; Smith, G.; Desjardins, F.; Balligand, J.L.; Holvoet, P. Rosuvastatin restores superoxide dismutase expression and inhibits accumulation of oxidized LDL in the aortic arch of obese dyslipidemic mice (2007), Br. J. Pharmacol., 151, 347-355.
[Trubiani 2007] Trubiani, G.; Al Chawaf, A.; Belsham, D.D.; Barsyte-Lovejoy, D.; Lovejoy, D.A. Teneurin carboxy (C)-terminal associated peptide-1 inhibits alkalosis-associated necrotic neuronal death by stimulating superoxide dismutase and catalase activity in immortalized mouse hypothalamic cells (2007), Brain Res., 1176, 27-36.
[Rezg 2008] Rezg, R.; Mornagui, B.; El-Fazaa, S.; Gharbi, N. Biochemical evaluation of hepatic damage in subchronic exposure to malathion in rats: effect on superoxide dismutase and catalase activities using native PAGE (2008), C. R. Biol., 331, 655-662.
[Hodyc 2007] Hodyc, D.; Snorek, M.; Brtnicky, T.; Herget, J. Superoxide dismutase mimetic tempol inhibits hypoxic pulmonary vasoconstriction in rats independently of nitric oxide production (2007), Exp. Physiol., 92, 945-951.
[Wang 2007] Wang, Y.; Wang, H.; Yang, C.H.; Wang, Q.; Mei, R. Two distinct manganese-containing superoxide dismutase genes in Bacillus cereus: their physiological characterizations and roles in surviving in wheat rhizosphere (2007), FEMS Microbiol. Lett., 272, 206-213.
[Prabhu 2007] Prabhu, H.R.; Nandini, M. Inhibition of selenium dependent glutathione peroxidase and superoxide dismutase in rats by diethyldithiocarbamate: effect of pre-administration of alpha-tocopherol (2007), Indian J. Exp. Biol., 45, 465-468.
[Smyth 2007] Smyth, R.; Munday, M.R.; York, M.J.; Clarke, C.J.; Dare, T.; Turton, J.A. Comprehensive characterization of serum clinical chemistry parameters and the identification of urinary superoxide dismutase in a carbon tetrachloride-induced model of hepatic fibrosis in the female Hanover Wistar rat (2007), Int. J. Exp. Pathol., 88, 361-376.
[Braesen 2007] Braesen, J.H.; Leppaenen, O.; Inkala, M.; Heikura, T.; Levin, M.; Ahrens, F.; Rutanen, J.; Pietsch, H.; Bergqvist, D.; Levonen, A.L.; Basu, S.; Zeller, T.; Kloeppel, G.; Laukkanen, M.O.; Ylae-Herttuala, S. Extracellular superoxide dismutase accelerates endothelial recovery and inhibits in-stent restenosis in stented atherosclerotic Watanabe heritable hyperlipidemic rabbit aorta (2007), J. Am. Coll. Cardiol., 50, 2249-2253.
[Rodriguez-Serrano 2007] Rodriguez-Serrano, M.; Romero-Puertas, M.C.; Pastori, G.M.; Corpas, F.J.; Sandalio, L.M.; del Rio, L.A.; Palma, J.M. Peroxisomal membrane manganese superoxide dismutase: characterization of the isozyme from watermelon (Citrullus lanatus Schrad.) cotyledons (2007), J. Exp. Bot., 58, 2417-2427.
[Wang 2008] Wang, X.; Yang, H.; Ruan, L.; Liu, X.; Li, F.; Xu, X. Cloning and characterization of a thermostable superoxide dismutase from the thermophilic bacterium Rhodothermus sp. XMH10 (2008), J. Ind. Microbiol. Biotechnol., 35, 133-139.
[Kawakami 2007] Kawakami, E.; Hirano, T.; Hori, T.; Tsutsui, T. Testicular superoxide dismutase activity, heat shock protein 70 concentration and blood plasma inhibin-alpha concentration of dogs with a Sertoli cell tumor in a unilateral cryptorchid testis (2007), J. Vet. Med. Sci., 69, 1259-1262.
[Suzuki 2008] Suzuki, J.; Broeyer, F.; Cohen, A.; Takebe, M.; Burggraaf, J.; Mizushima, Y. Pharmacokinetics of PC-SOD, a lecithinized recombinant superoxide dismutase, after single- and multiple-dose administration to healthy Japanese and Caucasian volunteers (2008), J. Clin. Pharmacol., 48, 184-192.
[Thirach 2007] Thirach, S.; Cooper, C.R.; Vanittanakom, P.; Vanittanakom, N. The copper, zinc superoxide dismutase gene of Penicillium marneffei: cloning, characterization, and differential expression during phase transition and macrophage infection (2007), Med. Mycol., 45, 409-417.
[Chen 2007] Chen, X.; Kodama, T.; Iida, T.; Honda, T. Demonstration and characterization of manganese superoxide dismutase of Providencia alcalifaciens (2007), Microbiol. Immunol., 51, 951-961.
[Dufernez 2008] Dufernez, F.; Derelle, E.; Noel, C.; Sanciu, G.; Mantini, C.; Dive, D.; Soyer-Gobillard, M.O.; Capron, M.; Pierce, R.J.; Wintjens, R.; Guillebault, D.; Viscogliosi, E. Molecular characterization of iron-containing superoxide dismutases in the heterotrophic dinoflagellate Crypthecodinium cohnii (2008), Protist, 159, 223-238.
[Dolashki 2008] Dolashki, A.; Abrashev, R.; Stevanovic, S.; Stefanova, L.; Ali, S.A.; Velkova, L.; Hristova, R.; Angelova, M.; Voelter, W.; Devreese, B.; Van Beeumen, J.; Dolashka-Angelova, P. Biochemical properties of Cu/Zn-superoxide dismutase from fungal strain Aspergillus niger 26 (2008), Spectrochim. Acta A. Mol. Biomol. Spectrosc., 71, 975-983.
[Trinh 2008] Trinh, C.H.; Hunter, T.; Stewart, E.E.; Phillips, S.E.; Hunter, G.J. Purification, crystallization and X-ray structures of the two manganese superoxide dismutases from Caenorhabditis elegans (2008), Acta Crystallogr. Sect. F, 64, 1110-1114.
[Zhan 2009] Zhan, Z.J.; Zhou, Z.G.; Shan, W.G. Preparation and characterization of Cu,Zn-superoxide dismutase covalently modified by polyunsaturated fatty acids (2009), Biochemistry (Moscow), 74, 1266-1269.
[Sfaxi 2009] Sfaxi, I.H.; Ferraro, D.; Fasano, E.; Pani, G.; Limam, F.; Marzouki, M.N. Inhibitory effects of a manganese superoxide dismutase isolated from garlic (Allium sativum L.) on in vitro tumoral cell growth (2009), Biotechnol. Prog., 25, 257-264.
[Sanchez-Venegas 2009] Sanchez-Venegas, J.R.; Dinamarca, J.; Moraga, A.G.; Gidekel, M. Molecular characterization of a cDNA encoding Cu/Zn superoxide dismutase from Deschampsia antarctica and its expression regulated by cold and UV stresses (2009), BMC Res. Notes, 2, 198.
[Marchand 2009] Marchand, J.; Leignel, V.; Moreau, B.; Chenais, B. Characterization and sequence analysis of manganese superoxide dismutases from Brachyura (Crustacea: Decapoda): hydrothermal Bythograeidae versus littoral crabs (2009), Comp. Biochem. Physiol. B, 153, 191-199.
[Yao 2009] Yao, D.; Li, H.; Gou, Y.; Zhang, H.; Vlessidis, A.G.; Zhou, H.; Evmiridis, N.P.; Liu, Z. Betulinic acid-mediated inhibitory effect on hepatitis B virus by suppression of manganese superoxide dismutase expression (2009), FEBS J., 276, 2599-2614.
[Bao 2009] Bao, Y.; Li, L.; Wu, Q.; Zhang, G. Cloning, characterization, and expression analysis of extracellular copper/zinc superoxide dismutase gene from bay scallop Argopecten irradians (2009), Fish Shellfish Immunol., 27, 17-25.
[Lin 2009a] Lin, C.T.; Tseng, W.C.; Hsiao, N.W.; Chang, H.H.; Ken, C.F. Characterization, molecular modelling and developmental expression of zebrafish manganese superoxide dismutase (2009), Fish Shellfish Immunol., 27, 318-324.
[Park 2009] Park, H.; Ahn, I.Y.; Lee, J.K.; Shin, S.C.; Lee, J.; Choy, E.J. Molecular cloning, characterization, and the response of manganese superoxide dismutase from the Antarctic bivalve Laternula elliptica to PCB exposure (2009), Fish Shellfish Immunol., 27, 522-528.
[Lin 2009b] Lin, Y.C.; Lee, F.F.; Wu, C.L.; Chen, J.C. Molecular cloning and characterization of a cytosolic manganese superoxide dismutase (cytMnSOD) and mitochondrial manganese superoxide dismutase (mtMnSOD) from the kuruma shrimp Marsupenaeus japonicus (2009), Fish Shellfish Immunol., 28, 143-150.
[Ghosh 2009] Ghosh, K.; Tyagi, N.; Kumar, P.; Singh, U.P.; Goel, N. Stabilization of Mn(II) and Mn(III) in mononuclear complexes derived from tridentate ligands with N(2)O donors: Synthesis, crystal structure, superoxide dismutase activity and DNA interaction studies (2009), J. Inorg. Biochem., 104, 9-18.
[Song 2009] Song, N.N.; Zheng, Y.; E, S.J.; Li, D.C. Cloning, expression, and characterization of thermostable manganese superoxide dismutase from Thermoascus aurantiacus var. levisporus (2009), J. Microbiol., 47, 123-130.
[Rumfeldt 2009] Rumfeldt, J.A.; Lepock, J.R.; Meiering, E.M. Unfolding and folding kinetics of amyotrophic lateral sclerosis-associated mutant Cu,Zn superoxide dismutases (2009), J. Mol. Biol., 385, 278-298.
[Mateo 2008] Mateo, H.; Marin, C.; Perez-Cordon, G.; Sanchez-Moreno, M. Purification and biochemical characterization of four iron superoxide dismutases in Trypanosoma cruzi (2008), Mem. Inst. Oswaldo Cruz, 103, 271-276.
[Tuller 2009] Tuller, E.R.; Beavers, C.T.; Lou, J.R.; Ihnat, M.A.; Benbrook, D.M.; Ding, W.Q. Docosahexaenoic acid inhibits superoxide dismutase 1 gene transcription in human cancer cells: the involvement of peroxisome proliferator-activated receptor alpha and hypoxia-inducible factor-2alpha signaling (2009), Mol. Pharmacol., 76, 588-595.
[Guo 2008] Guo, F.X.; Shi-Jin, E.; Liu, S.A.; Chen, J.; Li, D.C. Purification and characterization of a thermostable MnSOD from the thermophilic fungus Chaetomium thermophilum (2008), Mycologia, 100, 375-380.
[Kang 2008] Kang, J.M.; Cheun, H.I.; Kim, J.; Moon, S.U.; Park, S.J.; Kim, T.S.; Sohn, W.M.; Na, B.K. Identification and characterization of a mitochondrial iron-superoxide dismutase of Cryptosporidium parvum (2008), Parasitol. Res., 103, 787-795.
[Merlino 2008] Merlino, A.; Russo Krauss, I.; Castellano, I.; De Vendittis, E.; Vergara, A.; Sica, F. Crystallization and preliminary X-ray diffraction studies of a psychrophilic iron superoxide dismutase from Pseudoalteromonas haloplanktis (2008), Protein Pept. Lett., 15, 415-418.
[Gazdag 2010] Gazdag, E.M.; Cirstea, I.C.; Breitling, R.; Lukes, J.; Blankenfeldt, W.; Alexandrov, K. Purification and crystallization of human Cu/Zn superoxide dismutase recombinantly produced in the protozoan Leishmania tarentolae (2010), Acta Crystallogr. Sect. F, 66, 871-877.
[Jevremovic 2010] Jevremovic, S.; Petric, M.; Zivkovic, S.; Trifunovic, M.; Subotic, A. Superoxide dismutase activity and isoenzyme profiles in bulbs of snakes head fritillary in response to cold treatment (2010), Arch. Biol. Sci., 62, 553-558.
[Li 2010a] Li, H.Y.; Zhao, Y.; Cao, Y.; Wang, W.N.; Zhao, D.Q. Purification and characterization of a superoxide dismutase from Panax ginseng (2010), Biomed. Chromatogr., 24, 1203-1207.
[Wu 2010] Wu, J.R.; Lin, Y.; Zheng, Z.Y.; Lin, C.C.; Zhan, X.B.; Shen, Y.Q. Improvement of the CuZn-superoxide dismutase enzyme activity and stability as a therapeutic agent by modification with polysialic acids (2010), Biotechnol. Lett., 32, 1939-1945.
[Zhang 2011] Zhang, L.Q.; Guo, F.X.; Xian, H.Q.; Wang, X.J.; Li, A.N.; Li, D.C. Expression of a novel thermostable Cu, Zn-superoxide dismutase from Chaetomium thermophilum in Pichia pastoris and its antioxidant properties (2011), Biotechnol. Lett., 33, 1127-1132.
[Wang 2011] Wang, Y.; Osatomi, K.; Nagatomo, Y.; Yoshida, A.; Hara, K. Purification, molecular cloning, and some properties of a manganese-containing superoxide dismutase from Japanese flounder (Paralichthys olivaceus) (2011), Comp. Biochem. Physiol. B, 158, 289-296.
[Xie 2010] Xie, X.; Ying, S.; Feng, M. Characterization of a new Cu/Zn-superoxide dismutase from Beauveria bassiana and two site-directed mutations crucial to its antioxidation activity without chaperon (2010), Enzyme Microb. Technol., 46, 217-222.
[Wawrzykowski 2011] Wawrzykowski, J.; Kankofer, M. Changes in activity during storage and characteristics of superoxide dismutase from hen eggs (Gallus gallus domesticus) (2011), Eur. Food Res. Technol., 232, 479-484.
[Liu 2011] Liu, J.; Yin, M.; Zhu, H.; Lu, J.; Cui, Z. Purification and characterization of a hyperthermostable Mn-superoxide dismutase from Thermus thermophilus HB27 (2011), Extremophiles, 15, 221-226.
[Nakamura 2011] Nakamura, T.; Torikai, K.; Uegaki, K.; Morita, J.; Machida, K.; Suzuki, A.; Kawata, Y. Crystal structure of the cambialistic superoxide dismutase from Aeropyrum pernix K1 - insights into the enzyme mechanism and stability (2011), FEBS J., 278, 598-609.
[Inarrea 2011] Inarrea, P.; Casanova, A.; Alava, M.A.; Iturralde, M.; Cadenas, E. Melatonin and steroid hormones activate intermembrane Cu,Zn-superoxide dismutase by means of mitochondrial cytochrome P450 (2011), Free Radic. Biol. Med., 50, 1575-1581.
[Barnese 2010] Barnese, K.; Sheng, Y.; Stich, T.A.; Gralla, E.B.; Britt, R.D.; Cabelli, D.E.; Valentine, J.S. Investigation of the highly active manganese superoxide dismutase from Saccharomyces cerevisiae (2010), J. Am. Chem. Soc., 132, 12525-12527.
[Isarankura-Na-Ayudhya 2010] Isarankura-Na-Ayudhya, C.; Yainoy, S.; Tantimongcolwat, T.; Buelow, L.; Prachayasittikul, V. Engineering of a novel chimera of superoxide dismutase and Vitreoscilla hemoglobin for rapid detoxification of reactive oxygen species (2010), J. Biosci. Bioeng., 110, 633-637.
[De Vendittis 2010] De Vendittis, A.; Amato, M.; Mickniewicz, A.; Parlato, G.; De Angelis, A.; Castellano, I.; Rullo, R.; Riccitiello, F.; Rengo, S.; Masullo, M.; De Vendittis, E. Regulation of the properties of superoxide dismutase from the dental pathogenic microorganism Streptococcus mutans by iron- and manganese-bound co-factor (2010), Mol. Biosyst., 6, 1973-1982.
[McAtee 2010] McAtee, B.; Yager, J. Manganese superoxide dismutase: Effect of the ala16val polymorphism on protein, activity, and mRNA levels in human breast cancer cell lines and stably transfected mouse embryonic fibroblasts (2010), Mol. Cell. Biochem., 335, 107-118.
[Wu 2011] Wu, T.H.; Liao, M.H.; Kuo, W.Y.; Huang, C.H.; Hsieh, H.L.; Jinn, T.L. Characterization of copper/zinc and manganese superoxide dismutase in green bamboo (Bambusa oldhamii): Cloning, expression and regulation (2011), Plant Physiol. Biochem., 49, 195-200.
[Abreu 2001] Abreu, I.A.; Saraiva, L.M.; Soares, C.M.; Teixeira, M.; Cabelli, D.E. The mechanism of superoxide scavenging by Archaeoglobus fulgidus neelaredoxin (2001), J. Biol. Chem., 276, 38995-39001.
[Whittaker 2000] Whittaker, M.M.; Whittaker, J.W. Recombinant superoxide dismutase from a hyperthermophilic archaeon, Pyrobaculum aerophilium (2000), J. Biol. Inorg. Chem., 5, 402-408.
[Slutskaya 2012] Slutskaya, E.S.; Bezsudnova, E.Y.; Mardanov, A.V.; Safenkova, I.V.; Kleimenov, S.Y.; Chebotareva, N.A.; Gumerov, V.M.; Ravin, N.V.; Skryabin, K.G.; Popov, V.O. Iron-dependent superoxide dismutase from novel thermoacidophilic crenarchaeon Acidilobus saccharovorans: from gene to active enzyme (2012), Biochemistry (Moscow), 77, 1368-1376.
[Haikarainen 2014] Haikarainen, T.; Frioux, C.; Zhnag, L.Q.; Li, D.C.; Papageorgiou, A.C. Crystal structure and biochemical characterization of a manganese superoxide dismutase from Chaetomium thermophilum (2014), Biochim. Biophys. Acta, 1844, 422-429.
[Nonaka 2014] Nonaka, K.; Yoon, K.S.; Ogo, S. Biochemical characterization of psychrophilic Mn-superoxide dismutase from newly isolated Exiguobacterium sp. OS-77 (2014), Extremophiles, 18, 363-373.
[Anju 2013] Anju, A.; Jeswin, J.; Thomas, P.C.; Paulton, M.P.; Vijayan, K.K. Molecular cloning, characterization and expression analysis of cytoplasmic Cu/Zn-superoxide dismutase (SOD) from pearl oyster Pinctada fucata (2013), Fish Shellfish Immunol., 34, 946-950.
[Asthir 2011] Asthir, B.; Koundal, A.; Bains, N.S. Kinetic properties of cell wall bound superoxide dismutase in leaves of wheat (Triticum aestivum L.) following stripe rust (Puccinia striiformis) infection (2011), Indian J. Biochem. Biophys., 48, 341-345.
[Areekit 2011] Areekit, S.; Kanjanavas, P.; Khawsak, P.; Pakpitchareon, A.; Potivejkul, K.; Chansiri, G.; Chansiri, K. Cloning, expression, and characterization of thermotolerant manganese superoxide dismutase from Bacillus sp. MHS47 (2011), Int. J. Mol. Sci., 12, 844-856.
[Amo 2003] Amo, T.; Atomi, H.; Imanaka, T. Biochemical properties and regulated gene expression of the superoxide dismutase from the facultatively aerobic hyperthermophile Pyrobaculum calidifontis (2003), J. Bacteriol., 185, 6340-6347.
[Colinet 2011] Colinet, D.; Cazes, D.; Belghazi, M.; Gatti, J.L.; Poirie, M. Extracellular superoxide dismutase in insects: characterization, function, and interspecific variation in parasitoid wasp venom (2011), J. Biol. Chem., 286, 40110-40121.
[Nam 2011] Nam, J.S.; Yoon, J.H.; Lee, H.I.; Kim, S.W.; Ro, Y.T. Molecular cloning, purification, and characterization of a superoxide dismutase from a fast-growing Mycobacterium sp. strain JC1 DSM 3803 (2011), J. Microbiol., 49, 399-406.
[Mandelli 2013] Mandelli, F.; Franco Cairo, J.P.; Citadini, A.P.; Buechli, F.; Alvarez, T.M.; Oliveira, R.J.; Leite, V.B.; Paes Leme, A.F.; Mercadante, A.Z.; Squina, F.M. The characterization of a thermostable and cambialistic superoxide dismutase from Thermus filiformis (2013), Lett. Appl. Microbiol., 57, 40-46.
[Niyomploy 2013] Niyomploy, P.; Boonsombat, R.; Karnchanatat, A.; Sangvanich, P. A superoxide dismutase purified from the roots from Stemona tuberosa (2013), Prep. Biochem. Biotechnol., 12, 663-679.
[Guzman-Deara 2013] Guzman-Deara, J.; Reyes-De la Cruz, H.; Beltran-Pena, E.M.; Castro-Mercado, E.; Garcia-Pineda, E. Identification and characterization of superoxide dismutase in Phytophthora cinnamomi (2013), Protoplasma, 250, 779-785.
[Orzolek 2013] Orzolek, A.; Wysocki, P.; Strzezek, J.; Kordan, W. Superoxide dismutase (SOD) in boar spermatozoa: purification, biochemical properties and changes in activity during semen storage (16?C) in different extenders (2013), Reprod. Biol., 13, 34-40.
[Zhu 2013] Zhu, Y.; Wang, G.; Ni, H.; Xiao, A.; Cai, H. Cloning and characterization of a new manganese superoxide dismutase from deep-sea thermophile Geobacillus sp. EPT3 (2013), World J. Microbiol. Biotechnol., 30, 1347-1357.
[Rojas-Contreras 2015] Rojas-Contreras, J.A.; de la Rosa, A.P.; De Leon-Rodriguez, A. Expression and characterization of a recombinant psychrophilic Cu/Zn superoxide dismutase from Deschampsia antarctica E. Desv. [Poaceae] (2015), Appl. Biochem. Biotechnol., 175, 3287-3296 .
[Montero-Moran 2015] Montero-Moran, G.M.; Sampedro, J.G.; Saab-Rincon, G.; Cervantes-Gonzalez, M.A.; Huerta-Ocampo, J.A.; De Leon-Rodriguez, A.; Barba de la Rosa, A.P. Biochemical and molecular characterization of a novel Cu/Zn superoxide dismutase from Amaranthus hypochondriacus L. an intrinsically disordered protein (2015), Appl. Biochem. Biotechnol., 176, 2328-2345 .
[Wang 2016a] Wang, W.; Xia, M.X.; Chen, J.; Yuan, R.; Deng, F.N.; Shen, F.F. Gene expression characteristics and regulation mechanisms of superoxide dismutase and its physiological roles in plants under stress (2016), Biochemistry (Moscow), 81, 465-480 .
[Smolik 2014] Smolik, A.C.; Bengez-Pudja, L.; Cheng, I.; Mascotti, D.P. Characterization of E. coli manganese superoxide dismutase binding to RNA and DNA (2014), Biochim. Biophys. Acta, 1844, 2251-2256 .
[Ben Khaled 2014] Ben Khaled, H.; Ktari, N.; Siala, R.; Hmidet, N.; Bayoudh, A.; Nasri, M.; Ghorbel, S. A heat-stable Cu/Zn superoxide dismutase from the viscera of sardinelle (Sardinella aurita) purification and biochemical characterization (2014), Biologia (Poland), 69, 1770-1776 .
[Lukas 2014] Lukas, T.J.; Schiltz, G.E.; Arrat, H.; Scheidt, K.; Siddique, T. Discovery of 1,3,4-oxidiazole scaffold compounds as inhibitors of superoxide dismutase expression (2014), Bioorg. Med. Chem. Lett., 24, 1532-1537 .
[Li 2017] Li, M.; Guo, S.; Li, X.; Wang, Q.; Zhu, L.; Yin, C.; Wang, W. Engineering a highly thermostable and stress tolerant superoxide dismutase by N-terminal modification and metal incorporation (2017), Biotechnol. Bioprocess Eng., 22, 725-733 .
[Tuteja 2015] Tuteja, N.; Mishra, P.; Yadav, S.; Tajrishi, M.; Baral, S.; Sabat, S.C. Heterologous expression and biochemical characterization of a highly active and stable chloroplastic CuZn-superoxide dismutase from Pisum sativum (2015), BMC Biotechnol., 15, 3-3 .
[Brennan 2015] Brennan, R.E.; Kiss, K.; Baalman, R.; Samuel, J.E. Cloning, expression, and characterization of a Coxiella burnetii Cu/Zn superoxide dismutase (2015), BMC Microbiol., 15, 99 .
[Umasuthan 2014] Umasuthan, N.; Bathige, S.D.; Thulasitha, W.S.; Qiang, W.; Lim, B.S.; Lee, J. Characterization of rock bream (Oplegnathus fasciatus) cytosolic Cu/Zn superoxide dismutase in terms of molecular structure, genomic arrangement, stress-induced mRNA expression and antioxidant function (2014), Comp. Biochem. Physiol. B, 176, 18-33 .
[Li 2016b] Li, M.; Wang, J.; Song, S.; Li, C. Molecular characterization of a novel nitric oxide synthase gene from Portunus trituberculatus and the roles of NO/O2(-)- generating and antioxidant systems in host immune responses to Hematodinium (2016), Fish Shellfish Immunol., 52, 263-277 .
[Abrashev 2016] Abrashev, R.; Feller, G.; Kostadinova, N.; Krumova, E.; Alexieva, Z.; Gerginova, M.; Spasova, B.; Miteva-Staleva, J.; Vassilev, S.; Angelova, M. Production, purification, and characterization of a novel cold-active superoxide dismutase from the Antarctic strain Aspergillus glaucus 363 (2016), Fungal Biol., 120, 679-689 .
[Rasheed 2014] Rasheed, Z.; Alzolibani, A.A.; Al-Shobaili, H.A.; Saif, G.B.; Al Robaee, A.A. Biochemical and immunological studies on erythrocytes superoxide dismutase modified by nitric oxide in patients with alopecia areata implications in alopecia patchy persistent and alopecia universalis (2014), Immunol. Lett., 160, 50-57 .
[Zeinali 2017] Zeinali, F.; Homaei, A.; Kamrani, E. Identification and kinetic characterization of a novel superoxide dismutase from Avicennia marina an antioxidant enzyme with unique features (2017), Int. J. Biol. Macromol., 105, 1556-1562 .
[Zeinali 2015] Zeinali, F.; Homaei, A.; Kamrani, E. Sources of marine superoxide dismutases characteristics and applications (2015), Int. J. Biol. Macromol., 79, 627-637 .
[Yang 2015] Yang, E.; Yi, S.; Bai, F.; Niu, D.; Zhong, J.; Wu, Q.; Chen, S.; Zhou, R.; Wang, F. Cloning, characterization and expression pattern analysis of a cytosolic copper/zinc superoxide dismutase (SaCSD1) in a highly salt tolerant mangrove (Sonneratia alba) (2015), Int. J. Mol. Sci., 17, E4 .
[Liu 2015] Liu, Y.C.; Lee, M.R.; Chen, C.J.; Lin, Y.C.; Ho, H.C. Purification of Cu/Zn superoxide dismutase from Piper betle leaf and its characterization in the oral cavity (2015), J. Agric. Food Chem., 63, 2225-2232 .
[Wang 2016b] Wang, Q.F.; Wang, Y.F.; Hou, Y.H.; Shi, Y.L.; Han, H.; Miao, M.; Wu, Y.Y.; Liu, Y.P.; Yue, X.N.; Li, Y.J. Cloning, expression and biochemical characterization of recombinant superoxide dismutase from Antarctic psychrophilic bacterium Pseudoalteromonas sp. ANT506 (2016), J. Basic Microbiol., 56, 753-761 .
[Kan 2017] Kan, G.; Wen, H.; Wang, X.; Zhou, T.; Shi, C. Cloning and characterization of iron-superoxide dismutase in Antarctic yeast strain Rhodotorula mucilaginosa AN5 (2017), J. Basic Microbiol., 57, 680-690 .
[Zhang 2015] Zhang, Y.; Zhao, K.T.; Fox, S.G.; Kim, J.; Kirsch, D.R.; Ferrante, R.J.; Morimoto, R.I.; Silverman, R.B. Tertiary amine pyrazolones and their salts as inhibitors of mutant superoxide dismutase 1-dependent protein aggregation for the treatment of amyotrophic lateral sclerosis (2015), J. Med. Chem., 58, 5942-5949 .
[Azadmanesh 2017] Azadmanesh, J.; Trickel, S.R.; Borgstahl, G.E.O. Substrate-analog binding and electrostatic surfaces of human manganese superoxide dismutase (2017), J. Struct. Biol., 199, 68-75 .
[Ramasarma 2015] Ramasarma, T.; Rao, A.V.; Devi, M.M.; Omkumar, R.V.; Bhagyashree, K.S.; Bhat, S.V. New insights of superoxide dismutase inhibition of pyrogallol autoxidation (2015), Mol. Cell. Biochem., 400, 277-285 .
[Shrestha 2016] Shrestha, P.; Yun, J.H.; Kim, W.T.; Kim, T.Y.; Lee, W. Cloning, purification, and characterization of recombinant human extracellular superoxide dismutase in SF9 insect cells (2016), Mol. Cells, 39, 242-249 .
[Zeng 2015] Zeng, X.; Cheng, N.; Zheng, X.; Diao, Y.; Fang, G.; Jin, S.; Zhou, F.; Hu, Z. Molecular cloning and characterization of two manganese superoxide dismutases from Miscanthus x giganteus (2015), Plant Cell Rep., 34, 2137-2149 .
[Niyomploy 2014] Niyomploy, P.; Boonsombat, R.; Karnchanatat, A.; Sangvanich, P. A superoxide dismutase purified from the roots from Stemona tuberosa (2014), Prep. Biochem. Biotechnol., 44, 663-679 .
[Kumar 2016] Kumar, A.; Sharma, M.; Bhardwaj, P.; Vats, S.; Singh, D.; Kumar, S. Copper, zinc superoxide dismutase from Caragana jubata a thermostable enzyme that functions under a broad pH and temperature window (2016), Process Biochem., 51, 1434-1444 .
[Li 2016c] Li, H.; Feng, Z.; Sun, Y.; Ning, S.; Zhou, W.; Liu, A.; Pan, F.; Zhao, X.; Zhu, H.; Lu, J. Engineering a thermostable iron superoxide dismutase based on manganese superoxide dismutase from Thermus thermophilus (2016), Process Biochem., 51, 39-47 .
[Gu 2014] Gu, W.; Chen, J.; Hou, L.; Huang, Y.; Xia, S.; Meng, Q.; Wang, W. The superoxide dismutase from red claw crayfish, Cherax quadricarinatus molecular cloning and characterization analysis (2014), Zool. Sci., 31, 725-734 .
[Soares 2016] Soares, A.; Oliveira, J.; Gondim, D.; Domingues, D.; Machado, O.; Jacinto, T. Assessment of stress-related enzymes in response to either exogenous salicylic acid or methyl jasmonate in Jatropha curcas L. leaves, an attractive plant to produce biofuel (2016), South Afr. J. Bot., 105, 163-168 .